palbociclib
organism not stated, Comparative Toxicogenomics Database, MeSH C500026

Palbociclib results in decreased expression of:
- CCND1, CDK4, CDK6 (PMID 22508966)

Palbociclib analog results in decreased activity of protein:
- CDK4, CDK6 (PMID 15542782)

Palbociclib results in decreased activity of protein:
- CDK4 (PMID 26174628)

Palbociclib results in decreased phosphorylation of protein:
- RB1 (PMID 22508966)

Interactions in context:
- CDKN2A protein affects the susceptibility to palbociclib (PMID 23898052)
- CDKN2B protein affects the susceptibility to palbociclib (PMID 23898052)
- E2F1 protein affects the susceptibility to palbociclib (PMID 23898052)

Effects on cell and tissue processes:
- palbociclib results in increased apoptotic process, in Kidney, Cell Line, Tumor (PMID 23898052)
- palbociclib results in decreased cell population proliferation, in Kidney, Cell Line, Tumor (PMID 23898052)
- CDK6 protein inhibits the reaction [Imatinib Mesylate promotes the reaction [palbociclib results in increased negative regulation of mitotic cell cycle]], in Cell Line, Transformed (PMID 21536647)
- CDK6 protein inhibits the reaction [palbociclib promotes the reaction [Imatinib Mesylate results in increased negative regulation of mitotic cell cycle]], in Cell Line, Transformed (PMID 21536647)
- CDK6 protein inhibits the reaction [palbociclib results in increased negative regulation of mitotic cell cycle], in Cell Line, Transformed (PMID 21536647)
- Imatinib Mesylate promotes the reaction [palbociclib results in increased negative regulation of mitotic cell cycle], in Cell Line, Transformed (PMID 21536647)
- palbociclib promotes the reaction [Imatinib Mesylate results in increased negative regulation of mitotic cell cycle], in Cell Line, Transformed (PMID 21536647)
- palbociclib results in increased negative regulation of mitotic cell cycle, in Cell Line, Transformed (PMID 21536647)
- palbociclib results in increased negative regulation of mitotic cell cycle, in Kidney, Cell Line, Tumor (PMID 23898052)
